Clemaphenol A
KEGG compound C17808

Properties:
* Formula: C20H22O6
* Exact mass: 358.1416
* Mol weight: 358.38

Classification:
* Phytochemical compounds > Phenylpropanoids > Lignans > Lignans

Cross-references:
* PubChem: 96024113
* ChEBI: 81346
